A compound

## Properties
  Formula: C7H3Br2NO
  Exact mass: 274.8581
  Mol weight: 276.91

## Reactions
  this compound + 2 H2O <=> 3,5-Dibromo-4-hydroxybenzoate + Ammonia (R04349, EC 3.5.5.6)
  this compound + 2 NADPH + 2 H+ + Oxygen <=> 2,6-Dibromohydroquinone + 2 NADP+ + Hydrogen cyanide + H2O (R07779, EC 1.14.13.50)
  this compound + H2O <=> 3,5-Dibromo-4-hydroxybenzamide (R07780, EC 4.2.1.84)

## Pathways
  Fluorobenzoate degradation (map00364)
  Microbial metabolism in diverse environments (map01120)

## Classification
  Pesticides > Pesticides > Herbicides > Nitrile herbicides

Name of this compound: Bromoxynil
KEGG compound C04178
Also called: 3,5-Dibromo-4-hydroxybenzonitrile

## Cross-references
  CAS: 1689-84-5
  PubChem: 6856
  ChEBI: 17192
  J-GLOBAL: J7.557D
